4-hydroxybenzoyl-acetate (cpd22732) in ModelSEED biochemistry

formula C9H7O4, charge -1, mass 180.0; SMILES O=C([O-])CC(=O)c1ccc(O)cc1; InChIKey HRXAQVGNCWFWTL-UHFFFAOYSA-M

Synonyms: p-hydroxybenzoyl-acetate

MetaCyc CPD-10599

Formed in:
- 2 H2O + ATP + CO2 + 4'-Hydroxyacetophenone <=> 2 Phosphate + AMP + 3 H+ + 4-hydroxybenzoyl-acetate (rxn25872)
Consumed in:
- ATP + CoA + 4-hydroxybenzoyl-acetate <=> PPi + AMP + 4-hydroxybenzoyl-acetyl-CoA (rxn25873)